Microcephaly
Key event 2211, AOP-Wiki

Level of organisation: Organ

Part of:
- Glucocorticoid receptor (GR) activation during development leads to cognitive function (COG) decrease (AOP 581, as key event)